Gps1 (MGI:MGI:2384801)
GO-CAM causal activity model. Organism: Mus musculus.

Annotated activities:
- Gps1 has protein binding; input Cops5 [PMID 9707402]
- Gps1 has protein binding; input Cops3 [PMID 9707402]
- Gps1 has protein binding; input Cops4 [PMID 9707402]
- Gps1 has protein binding; input Cops8 [PMID 9707402]
- Gps1 has protein binding; input Cops2 [PMID 9707402]
- Gps1 has protein binding; input Cops6 [PMID 9707402]
Other statements:
- Gps1 (part of COP9 signalosome) [PMID 9707402]